pathway: Betalain biosynthesis

ModelSEED model template for archaea, version 6. Each reaction is followed by the functional roles that bring it into a model.

UDP-glucose + Betanidin <=> UDP + Gomphrenin-I (rxn13960; conditional)
UDP-glucose + Betanidin <=> UDP + Betanin (rxn14075; conditional)
UDPglucuronate + Betanin <=> UDP + Amaranthin (rxn13970; conditional)
Amaranthin + 1-Feruloyl-D-glucose <=> D-Glucose + Celosianin II (rxn14335; conditional)
Betanin + 1-Feruloyl-D-glucose <=> D-Glucose + Lampranthin II (rxn14211; conditional)